Heme A biosynthesis in Rhizobium leguminosarum bv. trifolii (strain WSM2304)

Class: Porphyrin-containing compound metabolism

Sub-pathway: heme A from heme O
Step 1 of 1: Heme A synthase, gene ctaA (Rleg2_1228), UniProt B5ZXY9, EC 1.17.99.9
  Fe(II)-heme o + 2 A + H2O => Fe(II)-heme a + 2 AH2 [RHEA:63388]
  Cofactors: heme b
  Location: Cell membrane; Multi-pass membrane protein
  Function: Catalyzes the conversion of heme O to heme A by two successive hydroxylations of the methyl group at C8. The first hydroxylation forms heme I, the second hydroxylation results in an unstable dihydroxymethyl group, which spontaneously dehydrates, resulting in the formyl group of heme A.
  Evidence for the pathway: by sequence model
